PROX1-AS1 (Homo sapiens): relations recorded in Comparative Toxicogenomics Database

PROX1-AS1 is affected by O-methyleugenol [PMID 32234424]; benzo[a]pyrene [PMID 32234424]; propofol [PMID 35238236].